H1F0: innate immunity interactions
Curated in InnateDB. Organism: Homo sapiens.

- EED interacts with H1F0 (physical association). anti bait coimmunoprecipitation, epithelial cell, prostate gland, PMID 24457600; affinity chromatography technology, PMID 24457600
- IKBKG interacts with H1F0 (physical association). protein array, PMID 20098747
- RNF2 interacts with H1F0 (physical association). anti bait coimmunoprecipitation, epithelial cell, prostate gland, PMID 24457600; affinity chromatography technology, PMID 24457600
- SUZ12 interacts with H1F0 (physical association). anti bait coimmunoprecipitation, epithelial cell, prostate gland, PMID 24457600; affinity chromatography technology, PMID 24457600